Causal activity model. Organism: Mus musculus.

1. activity of Gscdt [mutant phenotype: PMID 27705785]
   is causally upstream of or within step 2 (gene expression) [mutant phenotype: PMID 27705785]

2. gene expression
   input: Gsc [PMID 27705785]

3. activity of Gscdt [mutant phenotype: PMID 27705785]
   is causally upstream of or within step 4 (embryonic stem cell endodermal cell differentiation) [mutant phenotype: PMID 27705785]

4. endodermal cell differentiation, enabled by embryonic stem cell [mutant phenotype: PMID 27705785]

5. activity of Gscdt [mutant phenotype: PMID 27705785]
   is causally upstream of or within activin receptor signaling pathway [mutant phenotype: PMID 27705785]

6. activity of Gscdt [direct assay: PMID 27705785]
   occurs in: nucleus [PMID 27705785]

Gene products: Gsc, Gscdt

Model: Gscdt mouse PMID:27705785